L-threonine degradation via propanoate pathway in Enterobacter sp. (strain 638)

Class: Amino-acid degradation

Sub-pathway: propanoate from L-threonine
Step 4 of 4: Propionate kinase, gene tdcD (Ent638_3562), UniProt A4WEU0, EC 2.7.2.15
  propanoate + ATP = propanoyl phosphate + ADP [RHEA:23148]
  Cofactors: Mg(2+)
  Function: Catalyzes the conversion of propionyl phosphate and ADP to propionate and ATP.
  Evidence for the pathway: by sequence model
